EC 1.1.1.36: acetoacetyl-CoA reductase (BRENDA) (part 1 of 2)
Reaction: (R)-3-hydroxyacyl-CoA + NADP+ = 3-oxoacyl-CoA + NADPH + H+
Class: Oxidoreductases > Acting on the CH-OH group of donors > With NAD+ or NADP+ as acceptor
Synonyms: (3R)-hydroxyacyl-CoA dehydrogenase, (R)-3-hydroxyacyl-CoA dehydrogenase, AAR, AcAc-CoA reductase, acetoacetyl CoA reductase, acetoacetyl coenzyme A reductase, acetoacetyl-CoA reductase, AKR1B15, aldo-keto reductase 1B15, beta-ketoacyl reductase, beta-ketoacyl-CoA reductase, beta-ketoacyl-coenzyme A reductase, D(-)-beta-hydroxybutyryl CoA-NADP oxidoreductase, D-3-hydroxyacyl-CoA dehydrogenase, D-3-hydroxyacyl-CoA reductase, D-specific 3-hydroxyacyl-CoA dehydrogenase, hydroxyacyl coenzyme-A dehydrogenase, KCR, ketoacyl reductase, MFE-2, More, MSMEG_6753, NADH-preferring acetoacetyl-CoA reductase, NADP-linked acetoacetyl CoA reductase, NADPH-dependent acetoacetyl coenzyme A reductase, NADPH-dependent acetoacetyl-CoA reductase, NADPH-dependent acetoacetyl-coenzyme A reductase, NADPH-linked acetoacetyl-CoA reductase, NADPH:acetoacetyl-CoA reductase, PHA-specific acetoacetyl-CoA reductase, PhaB, PhbB, polyhydroxyalkanoate-specific acetoacetyl coenzyme A reductase, polyhydroxybutyrate enzyme, short chain beta-ketoacetyl(acetoacetyl)-CoA reductase
KEGG pathways: Biosynthesis of secondary metabolites; Butanoate metabolism; Fatty acid degradation; Fatty acid elongation; Glyoxylate and dicarboxylate metabolism; Lysine degradation; Microbial metabolism in diverse environments; Propanoate metabolism; Tryptophan metabolism
MetaCyc pathways: (R)- and (S)-3-hydroxybutanoate biosynthesis (engineered); 2-methylpropene degradation; 3-hydroxypropanoate/4-hydroxybutanate cycle; 4-oxopentanoate degradation; L-glutamate degradation V (via hydroxyglutarate); acetyl-CoA fermentation to butanoate; crotonate fermentation (to acetate and cyclohexane carboxylate); ethylmalonyl-CoA pathway; fatty acid beta-oxidation I (generic); fatty acid beta-oxidation II (plant peroxisome); fatty acid beta-oxidation VI (mammalian peroxisome); fatty acid beta-oxidation VII (yeast peroxisome); glutaryl-CoA degradation; methyl ketone biosynthesis (engineered); methyl tert-butyl ether degradation; oleate beta-oxidation; polyhydroxybutanoate biosynthesis; pyruvate fermentation to butanoate; pyruvate fermentation to butanol I; pyruvate fermentation to butanol II (engineered); pyruvate fermentation to hexanol (engineered)
BRENDA pathways: CO2 fixation in Crenarchaeota; butanoate fermentation; lipid metabolism; tryptophan metabolism

Qin, Y.M.; Poutanen, M.H.; Helander, H.M.; Kvist, A.P.; Siivari, K.M.; Schmitz, W.; Conzelmann, E.; Hellman, U.; Hiltunen, J.K. Peroxisomal multifunctional enzyme of beta-oxidation metabolizing D-3-hydroxyacyl-CoA esters in rat liver: molecular cloning, expression and characterization (1997), Biochem. J., 321, 21-28.
Organisms: Rattus norvegicus
Protein: Wistar rat
Substrates and products: (R)-3-hydroxybutyryl-CoA + NAD+ -> 3-oxobutyryl-CoA + NADH + H+; (R)-3-hydroxydecanoyl-CoA + NAD+ -> 3-oxodecanoyl-CoA + NADH + H+
Specific activity: 0.43 µmol/min/mg ((R)-3-hydroxybutyryl-CoA as substrate, activity of D-specific 3-hydroxyacyl-CoA dehydrogenase in perMFE-II); 0.58 µmol/min/mg ((R)-3-hydroxydecanoyl-CoA as substrate, activity of D-specific 3-hydroxyacyl-CoA dehydrogenase in perMFE-II)
Names used: D-specific 3-hydroxyacyl-CoA dehydrogenase

Wakil, S.J.; Bressler, R. Studies on the mechanism of fatty acid synthesis (1962), J. Biol. Chem., 237, 687-693.
Organisms: Pigeon
Substrates and products: acetoacetyl-CoA + NADPH + H+ => D-beta-hydroxybutyryl-CoA + NADP+; acetoacetyl-CoA + NADPH + H+ <=> (3R)-3-hydroxybutyryl-CoA + NADP+; not: crotonyl-CoA; not: octanoyl-CoA; not: beta-hydroxybutyryl-CoA
Cofactors: NADP+; NADPH
Inhibitors (-): not inhibited by p-hydroxymercuribenzoate or N-ethylmaleimide from 0.1-10 mM
KM: 0.74 mM for acetoacetyl-CoA
Specific activity: 87.9 µmol/min/mg (fed pigeons livers); 170.1 µmol/min/mg (fasted pigeons livers); 250 µmol/min/mg
Source tissue: liver
pH range: 6.5-8.5 (70-35% of initial acetoacetyl-CoA reduced)
Temperature optimum: 37 °C
pH stability: above pH 8.5 acetoacetyl-CoA not stable
Purification: fractionated with ammonium sulfate

Saito, T.; Fukui, T.; Ikeda, F.; Tanaka, Y.; Tomita, K. An NADP-linked acetoacetyl CoA reductase from Zoogloea ramigera (1977), Arch. Microbiol., 114, 211-217.
Organisms: Azotobacter beijerinckii, Zoogloea ramigera
Natural substrates and products: acetoacetyl-CoA + NADH + H+ <=> L-3-hydroxybutyryl-CoA + NAD+ (low activity) [Zoogloea ramigera]; acetoacetyl-CoA + NADPH + H+ <=> D-3-hydroxybutyryl-CoA + NADP+ (high activity) [Zoogloea ramigera]; acetoacetyl-CoA + NADPH + H+ <=> D-3-hydroxybutyryl-CoA + NADP+ (PHB synthesis) [Zoogloea ramigera]; acetoacetyl-CoA + NADPH + H+ -> D-3-hydroxybutyryl-CoA + NADP+ (PHB synthesis) [Azotobacter beijerinckii]
Substrates and products: acetoacetyl-CoA + NADPH + H+ <=> (3R)-3-hydroxybutyryl-CoA + NADP+ [Zoogloea ramigera, Azotobacter beijerinckii]
Cofactors: NADH [Zoogloea ramigera, Azotobacter beijerinckii]; NADP+ [Zoogloea ramigera, Azotobacter beijerinckii]; NADPH [Zoogloea ramigera, Azotobacter beijerinckii]
Inhibitors (-): acetoacetyl-CoA (above 0.01 mM) [Zoogloea ramigera]
KM: 0.0083 mM for acetoacetyl-CoA (cofactor NADPH) [Zoogloea ramigera]; 0.02-0.021 mM for NADPH (cosubstrate acetoacetyl-CoA) [Zoogloea ramigera]
Specific activity: 7.7 µmol/min/mg (NADPH-linked) [Zoogloea ramigera]
pH optimum: 8.1 (reduction of acetoacetyl-CoA) [Zoogloea ramigera]
Temperature optimum: 25 °C [Zoogloea ramigera]
Purification: ammonium sulfate fractionation, hydroxylapatite, Sephadex G-200 chromatography [Zoogloea ramigera]

Dodds, P.F.; Guzman, M.G.F.; Chalberg, S.C.; Anderson, G.J.; Kumar, S. Acetoacetyl-CoA reductase activity of lactating bovine mammary fatty acid synthase (1981), J. Biol. Chem., 256, 6282-6290.
Organisms: Anser sp., Gallus gallus, Pigeon, Saccharomyces cerevisiae, Bos taurus, Rattus norvegicus
Protein: low activity [Anser sp., Gallus gallus, Pigeon, Saccharomyces cerevisiae]
Substrates and products: acetoacetyl-CoA + NADPH + H+ => (3R)-3-hydroxybutyryl-CoA + NADP+ [Rattus norvegicus, Bos taurus]; acetoacetyl-CoA + NADPH + H+ -> (3R)-3-hydroxybutyryl-CoA + NADP+ [Pigeon]; acetoacetyl-pantetheine + NADPH + H+ <=> D-3-hydroxybutyryl-pantetheine + NADP+ [Bos taurus]; S-acetoacetyl-N-acetylcysteamine + NADPH -> 3-hydroxybutyryl-N-acetylcysteamine + NADP+ [Gallus gallus, Rattus norvegicus, Saccharomyces cerevisiae, Bos taurus, Pigeon, Anser sp.]
Cofactors: NADP+ [Gallus gallus, Rattus norvegicus, Saccharomyces cerevisiae, Bos taurus, Pigeon, Anser sp.]; NADPH (specific for) [Gallus gallus, Rattus norvegicus, Saccharomyces cerevisiae, Bos taurus, Pigeon, Anser sp.]
Activators (+): CoA (stimulating) [Rattus norvegicus, Bos taurus]; pantetheine (stimulating) [Rattus norvegicus, Bos taurus]
Inhibitors (-): 2-methylcrotonyl-CoA [Anser sp., Bos taurus, Gallus gallus, Pigeon, Rattus norvegicus, Saccharomyces cerevisiae]; acetyl-CoA [Anser sp., Bos taurus, Gallus gallus, Pigeon, Rattus norvegicus, Saccharomyces cerevisiae]; butyryl-CoA [Anser sp., Bos taurus, Gallus gallus, Pigeon, Rattus norvegicus, Saccharomyces cerevisiae]; iodoacetamide [Anser sp., Bos taurus, Gallus gallus, Pigeon, Rattus norvegicus, Saccharomyces cerevisiae]; malonyl-CoA [Anser sp., Bos taurus, Gallus gallus, Pigeon, Rattus norvegicus, Saccharomyces cerevisiae]; methylmalonyl-CoA [Anser sp., Bos taurus, Gallus gallus, Pigeon, Rattus norvegicus, Saccharomyces cerevisiae]; N-Methylmaleimide [Anser sp., Bos taurus, Gallus gallus, Pigeon, Rattus norvegicus, Saccharomyces cerevisiae]; N-Phenylmaleimide [Anser sp., Bos taurus, Gallus gallus, Pigeon, Rattus norvegicus, Saccharomyces cerevisiae]; sulfhydryl reagents [Anser sp., Bos taurus, Gallus gallus, Pigeon, Rattus norvegicus, Saccharomyces cerevisiae]
KM: 0.005 mM for acetoacetyl-CoA [Rattus norvegicus, Bos taurus]; 0.04 mM for S-acetoacetyl-N-acetylcysteamine [Bos taurus]; 0.82 mM for acetoacetyl-pantetheine [Bos taurus]
Source tissue: adipose tissue [Rattus norvegicus]; liver [Gallus gallus, Rattus norvegicus, Pigeon]; mammary gland [Rattus norvegicus, Bos taurus]; uropygial gland [Anser sp.]

Packter, N.M.; Flatman, S. Characterization of acetoacetyl-CoA reductase (3-oxoreductase) from Streptomyces coelicolor: Its possible role in polyhydroxybutyrate biosynthesis (1973), Biochem. Soc. Trans., 11, 598-599.
Organisms: Streptomyces coelicolor
Substrates and products: acetoacetyl-CoA + NADPH + H+ <=> (3R)-3-hydroxybutyryl-CoA + NADP+; not: crotonyl-CoA; S-acetoacetyl-N-acetylcysteamine + NADPH -> 3-hydroxybutyryl-N-acetylcysteamine + NADP+
Cofactors: NADH; NADPH
Inhibitors (-): not inhibited by acetoacetyl-CoA at high concentrations
KM: 0.008 mM for S-acetoacetyl-N-acetylcysteamine (cofactor NADH); 0.01 mM for acetoacetyl-CoA (cofactor NADPH); 0.018 mM for acetoacetyl-CoA (cofactor NADH)
Subunits: tetramer (2 * 55000 + 2 * 65000, SDS-PAGE)
Molecular weight: 55000 Da (2 * 55000 + 2 * 65000, SDS-PAGE); 65000 Da (2 * 55000 + 2 * 65000, SDS-PAGE); 250000 Da (gel filtration)
Purification: gel-filtration Sephadex G-200, DEAE-cellulose chromatography, sucrose-gradient centrifugation

Prasad, M.R.; Cook, L.; Vieth, R.; Cinti, D.L. Rat hepatic microsomal acetoacetyl-CoA reductase. A beta-ketoacyl-CoA reductase distinct from the long chain beta-ketoacyl-CoA reductase component of the microsomal fatty acid chain elongation system (1984), J. Biol. Chem., 259, 7460-7467.
Organisms: Rattus norvegicus
Substrates and products: acetoacetyl-CoA + NADH + H+ -> D-beta-hydroxybutyryl-CoA + NAD+; acetoacetyl-CoA + NADPH + H+ <=> (3R)-3-hydroxybutyryl-CoA + NADP+
Cofactors: NADH; NADP+; NADPH
KM: 0.018 mM for NADH (cosubstrate acetoacetyl-Co-A); 0.021 mM for acetoacetyl-CoA (cofactor NADH)
Localisation: cytosol; microsome
Source tissue: liver
pH optimum: 6.5-8
Temperature optimum: 37 °C
pH stability: 6-8.5
Purification: KCl extraction

Cook, L.; Prasad, M.R.; Cook, W.R.; Cinti, D.L. Isolation of rat liver microsomal short-chain beta-ketoacyl-coenzyme A reductase and trans-2-enoyl-coenzyme A hydratase: evidence for more than one hydratase (1986), Arch. Biochem. Biophys., 246, 206-216.
Organisms: Rattus norvegicus
Substrates and products: acetoacetyl-CoA + NADH + H+ -> D-beta-hydroxybutyryl-CoA + NAD+; beta-ketopalmitoyl-CoA + ? -> ?
Cofactors: NADH; NADP+; NADPH
KM: 0.006 mM for beta-ketopalmitoyl-CoA; 0.037 mM for acetoacetyl-CoA
Specific activity: 9 µmol/min/mg (beta-ketopalmitoyl-CoA); 45.2 µmol/min/mg (acetoacetyl-CoA)
Localisation: microsome
Source tissue: liver
Molecular weight: 76000 Da (SDS-PAGE)
Temperature optimum: 36 °C
Storage: -70°C
Purification: KCl extraction

Fukui, T.; Ito, M.; Saito, T.; Tomita, K. Purification and characterization of NADP-linked acetoacetyl-CoA reductase from Zoogloea ramigera I-16-M (1987), Biochim. Biophys. Acta, 917, 365-371.
Organisms: Pigeon, Zoogloea ramigera
Protein: I-16-M [Zoogloea ramigera]
Substrates and products: acetoacetyl-CoA + NADPH + H+ <=> (3R)-3-hydroxybutyryl-CoA + NADP+ [Zoogloea ramigera, Pigeon]; D-3-hydroxybutyryl-CoA + NADP+ <=> acetoacetyl-CoA + NADPH [Zoogloea ramigera]; poor substrate: D-3-hydroxyvaleryl-CoA [Zoogloea ramigera]; not: L-3-hydroxyacyl-CoA [Zoogloea ramigera]; not: D-3-hydroxyacyl-CoA's with chain length exceeding 6 [Zoogloea ramigera]
Cofactors: NADP+ [Zoogloea ramigera, Pigeon]; NADPH (specific for) [Zoogloea ramigera, Pigeon]
Inhibitors (-): acetoacetyl-CoA (markedly at concentrations above 0.005 mM and NADPH 0.01 mM, less inhibition when NADPH increases from 0.01 to 1 mM) [Zoogloea ramigera]
Specific activity: 412 µmol/min/mg [Zoogloea ramigera]
Source tissue: liver [Zoogloea ramigera, Pigeon]
Subunits: tetramer (4 * 25500, SDS-PAGE) [Zoogloea ramigera]
Molecular weight: 25500 Da (4 * 25500, SDS-PAGE) [Zoogloea ramigera]; 92000 Da (gel electrophoresis) [Zoogloea ramigera]
Temperature optimum: 30 °C [Zoogloea ramigera]
Stability: glycerol stabilizes during purification [Zoogloea ramigera]
Storage: -20°C, 10 mM Tris/HCl buffer, pH 7.5, 10 mM 2-mercaptoethanol, 50% glycerol, several months [Zoogloea ramigera]; 0°C and -20°C, 10 mM Tris/HCl buffer, pH 7.5, 10 mM 2-mercaptoethanol, rather unstable [Zoogloea ramigera]
Organic solvents: Glycerol (during purification) [Zoogloea ramigera]
Purification: ammonium sulfate fractionation, DEAE-Sephasrose CL-6B, hydroxyapatite, Red-Sepharose CL-6B chromatography [Zoogloea ramigera]

Ploux, O.; Masamune, S.; Walsh, C.T. The NADPH-linked acetoacetyl-CoA reductase from Zoogloea ramigera. Characterization and mechanistic studies of the cloned enzyme over-produced in Escherichia coli (1988), Eur. J. Biochem., 174, 177-182.
Organisms: Zoogloea ramigera
Protein: gene cloned in Escherichia coli
Natural substrates and products: acetoacetyl-CoA + NADPH -> ? (biosynthesis of poly(D-3-hydroxybutyrate))
Substrates and products: 2-methylacetoacetyl-CoA + NADPH -> 2-methyl-3-hydroxybutyryl-CoA + NADP+; acetoacetyl-CoA + NADPH + H+ <=> (3R)-3-hydroxybutyryl-CoA + NADP+; acetoacetyl-S-(D-pantetheine)11-pivalate + NADPH -> 3-hydroxybutyryl-S-(D-pantetheine)11-pivalate + NADP+; butyrylacetyl-CoA + NADPH -> 3-hydroxyhexanoyl-CoA + NADP+; propionylacetyl-CoA + NADPH -> 3-hydroxypentanoyl-CoA + NADP+
Cofactors: NADPH (specific for); NADPH (B-specific, i.e. transfer of pro-S-hydrogen from NADPH to acetoacetyl-CoA); NADPH (absolute specificity)
Inhibitors (-): acetoacetyl-CoA (above 0.01 mM); propionylacetyl-CoA
KM: 0.002 mM for acetoacetyl-CoA; 0.002 mM for propionylacetyl-CoA; 0.01 mM for butyrylacetyl-CoA; 0.02-0.021 mM for NADPH (cosubstrate acetoacetyl-CoA); 0.026 mM for D-3-hydroxybutyryl-CoA; 0.74 mM for 2-methylacetoacetyl-CoA; 0.99 mM for Acetoacetyl-S-(D-pantetheine)11-pivalate
kcat: 9 s-1 for butyrylacetyl-CoA; 27 s-1 for 2-methylacetoacetyl-CoA; 90 s-1 for D-3-hydroxybutyryl-CoA; 124 s-1 for propionylacetyl-CoA; 267 s-1 for Acetoacetyl-S-(D-pantetheine)11-pivalate; 300 s-1 for acetoacetyl-CoA
Specific activity: 608 µmol/min/mg
Localisation: soluble
Subunits: tetramer (4 * 25200 gene sequence); tetramer (4 * 24000 SDS-PAGE)
Molecular weight: 24000 Da (4 * 24000 SDS-PAGE); 25200 Da (4 * 25200 gene sequence); 100000 Da (gel filtration)
Cloning: expressed in Escherichia coli JM155
Purification: DEAE-Sepharose chromatography, Blue gel column

Amos, D.A.; McInerney, M.J. Formation of D-3-hydroxybutyryl-coenzyme A by an acetoacetyl A reductase in Syntrophomonas wolfei subsp. wolfei (1993), Arch. Microbiol., 159, 16-20.
Organisms: Azotobacter beijerinckii, Cupriavidus necator, Zoogloea ramigera, Syntrophomonas wolfei
Protein: ssp. Wolfei [Syntrophomonas wolfei]
Natural substrates and products: acetoacetyl-CoA + NADH + H+ => D-3-hydroxybutyryl-CoA + NAD+ (PHA-synthesis) [Syntrophomonas wolfei]; acetoacetyl-CoA + NADPH + H+ -> D-3-hydroxybutyryl-CoA + NADP+ [Syntrophomonas wolfei]; acetoacetyl-CoA + NADPH + H+ -> D-3-hydroxybutyryl-CoA + NADP+ (PHB synthesis) [Zoogloea ramigera, Cupriavidus necator, Azotobacter beijerinckii]
Substrates and products: acetoacetyl-CoA + NADPH + H+ -> (3R)-3-hydroxybutyryl-CoA + NADP+ [Zoogloea ramigera, Azotobacter beijerinckii]
Cofactors: NADH [Zoogloea ramigera, Syntrophomonas wolfei]; NADH (appreciable activity) [Cupriavidus necator, Azotobacter beijerinckii]; NADP+ [Zoogloea ramigera, Azotobacter beijerinckii, Syntrophomonas wolfei]; NADPH [Syntrophomonas wolfei]; NADPH (specific for) [Zoogloea ramigera]; NADPH (preferentially) [Cupriavidus necator, Azotobacter beijerinckii]
Specific activity: no activity at pH 8.0 [Syntrophomonas wolfei]; 4.82 µmol/min/mg (NADPH) [Syntrophomonas wolfei]; 10.6 µmol/min/mg (NADH) [Syntrophomonas wolfei]
Localisation: soluble [Zoogloea ramigera, Syntrophomonas wolfei]
pH optimum: 8.1 (reduction of acetoacetyl-CoA) [Zoogloea ramigera]
pH range: 8 (no activity) [Syntrophomonas wolfei]
Purification: ammonium sulfate fractionation, ion exchange, hydroxyapatite, affinity chromatography [Syntrophomonas wolfei]

Belova, L.L.; Sokolov, A.P.; Sidorov, I.A.; Trotsenko, Y.A. Purification and characterization of NADPH-dependent acetoacetyl-CoA reductase from Methylobacterium extorquens (1997), FEMS Microbiol. Lett., 156, 275-279.
Organisms: Azotobacter vinelandii, Cupriavidus necator, Rhodospirillum rubrum, Zoogloea ramigera, Methylorubrum extorquens, Methylorubrum extorquens 15, Methylorubrum rhodesianum, Methylorubrum rhodesianum MB 126
Protein: 15 [Methylorubrum extorquens, Methylorubrum extorquens 15]; MB 126 [Methylorubrum rhodesianum, Methylorubrum rhodesianum MB 126]
Natural substrates and products: acetoacetyl-CoA + NADH + H+ -> L-3-hydroxybutyryl-CoA + NAD+ [Zoogloea ramigera, Rhodospirillum rubrum]; acetoacetyl-CoA + NADPH + H+ <=> D-3-hydroxybutyryl-CoA + NADP+ (PHB synthesis) [Zoogloea ramigera]; acetoacetyl-CoA + NADPH + H+ -> D-3-hydroxybutyryl-CoA + NADP+ (PHB synthesis) [Cupriavidus necator]; acetoacetyl-CoA + NADPH + H+ <=> D-3-hydroxybutyryl-CoA + NADP+ (tricarboxylic acid cycle, poly-3-hydroxybutyrate synthesis, aerobic serine pathway) [Methylorubrum extorquens, Methylorubrum extorquens 15]
Substrates and products: acetoacetyl-CoA + NADH + H+ -> L-3-hydroxybutyryl-CoA + NAD+ [Cupriavidus necator]; acetoacetyl-CoA + NADPH + H+ -> D-beta-hydroxybutyryl-CoA + NADP+ [Methylorubrum rhodesianum, Methylorubrum rhodesianum MB 126]; acetoacetyl-CoA + NADPH + H+ <=> (R)-3-hydroxybutanoyl-CoA +NADP+ [Azotobacter vinelandii]
Cofactors: NADPH [Azotobacter vinelandii, Cupriavidus necator, Methylorubrum rhodesianum]; NADPH (absolute specificity) [Zoogloea ramigera, Methylorubrum extorquens]
Activators (+): alpha-ketoglutarate (20% activation) [Methylorubrum extorquens]; ATP (32% activation) [Methylorubrum extorquens]; citrate (30% activation) [Methylorubrum extorquens]; isocitrate (25% activation, stimulates NADP+ regeneration) [Methylorubrum extorquens]
Inhibitors (-): acetoacetyl-CoA [Azotobacter vinelandii, Cupriavidus necator, Methylorubrum rhodesianum, Zoogloea ramigera]; acetoacetyl-CoA (concentration above 40 mM) [Methylorubrum extorquens]; NAD+ (17% inhibition) [Methylorubrum extorquens]; NAD+ [Methylorubrum rhodesianum]; NADP+ (40% inhibition) [Methylorubrum extorquens]; NADP+ [Methylorubrum rhodesianum]; NADPH [Azotobacter vinelandii, Methylorubrum rhodesianum]; NADPH (concentrationgreater 100 mM) [Methylorubrum extorquens]
KM: 0.005 mM for acetoacetyl-CoA [Cupriavidus necator]; 0.011 mM for acetoacetyl-CoA (100 mM NADPH) [Azotobacter vinelandii]; 0.0116 mM for acetoacetyl-CoA [Methylorubrum extorquens]; 0.015 mM for acetoacetyl-CoA [Methylorubrum rhodesianum]; 0.018 mM for NADPH [Methylorubrum rhodesianum]; 0.019 mM for NADPH [Cupriavidus necator]; 0.02 mM for NADPH (32 mM acetoacetyl-CoA) [Azotobacter vinelandii]; 0.03 mM for D-beta-hydroxybutyryl-CoA [Methylorubrum rhodesianum]; 0.031 mM for NADP+ [Cupriavidus necator]; 0.033 mM for D-hydroxybutyryl-CoA [Cupriavidus necator]; 0.041 mM for NADPH [Methylorubrum extorquens]; 0.06 mM for NADP+ [Methylorubrum rhodesianum]; 0.25 mM for NAD+ [Cupriavidus necator]; 0.4 mM for NADH [Cupriavidus necator]
Specific activity: 184 µmol/min/mg [Methylorubrum extorquens]
Localisation: soluble [Zoogloea ramigera, Methylorubrum extorquens]
Subunits: tetramer [Zoogloea ramigera]; tetramer (4 * 31000, 12% PAGE) [Methylorubrum extorquens]
Molecular weight: 31000 Da (4 * 31000, 12% PAGE) [Methylorubrum extorquens]; 77000 Da [Azotobacter vinelandii]; 84000 Da [Cupriavidus necator]; 92000 Da [Zoogloea ramigera]; 140000 Da (gel-filtration) [Methylorubrum extorquens]; 141000 Da (gradient PAGE) [Methylorubrum extorquens]; 250000 Da [Methylorubrum rhodesianum]
pH optimum: 7.5 [Methylorubrum extorquens]
Temperature optimum: 30 °C [Zoogloea ramigera, Methylorubrum extorquens]
Storage: 0°C, 25 mM Tris-HCl, pH 8.0 [Methylorubrum extorquens]
Purification: PEG, DEAE-Toyopearl column [Methylorubrum extorquens]

Mothes, G.; Babel, W. Methylobacterium rhodesianum MB 126 possesses two acetoacetyl-CoA reductases (1994), Arch. Microbiol., 161, 277-280.
Organisms: Methylorubrum rhodesianum, Methylorubrum rhodesianum MB 126, Rhodococcus ruber, Rhodospirillum rubrum, Zoogloea ramigera
Protein: MB 126 [Methylorubrum rhodesianum, Methylorubrum rhodesianum MB 126]
Natural substrates and products: acetoacetyl-CoA + NADH + H+ -> L-3-hydroxybutyryl-CoA + NAD+ [Zoogloea ramigera, Rhodospirillum rubrum]; acetoacetyl-CoA + NADPH + H+ -> D-3-hydroxybutyryl-CoA + NADP+ (PHB synthesis) [Zoogloea ramigera, Rhodococcus ruber]
Substrates and products: acetoacetyl-CoA + NADH + H+ <=> L-beta-hydroxybutyryl-CoA + NAD+ (reverse only with L-form) [Methylorubrum rhodesianum, Methylorubrum rhodesianum MB 126]; acetoacetyl-CoA + NADPH + H+ <=> D-beta-hydroxybutyryl-CoA + NADP+ (reverse only with D-form) [Methylorubrum rhodesianum, Methylorubrum rhodesianum MB 126]
Cofactors: NADH [Zoogloea ramigera, Rhodospirillum rubrum, Methylorubrum rhodesianum]; NADPH [Zoogloea ramigera, Rhodococcus ruber, Methylorubrum rhodesianum]
Inhibitors (-): acetoacetyl-CoA (NADH-linked, less sensitive; NADPH-linked, concentration above 0.025 mM, nearly independent of NADPH concentrations 0.03-0.5 mM) [Methylorubrum rhodesianum]; acetoacetyl-CoA [Zoogloea ramigera]; NADH-linked: not inhibited by NADPH at concentrations of 1 mM, NADPH-linked: not inhibited by NAD+ at concentrations of 1 mM [Methylorubrum rhodesianum]; NAD+ (NADH-linked) [Methylorubrum rhodesianum]; NADP+ [Methylorubrum rhodesianum]
KM: 0.015 mM for acetoacetyl-CoA (cofactor NADPH) [Methylorubrum rhodesianum]; 0.018 mM for NADPH [Methylorubrum rhodesianum]; 0.022 mM for L-beta-hydroxybutyryl-CoA [Methylorubrum rhodesianum]; 0.03 mM for D-beta-hydroxybutyryl-CoA [Methylorubrum rhodesianum]; 0.03 mM for acetoacetyl-CoA (cofactor NADH) [Methylorubrum rhodesianum]; 0.06 mM for NADP+ [Methylorubrum rhodesianum]
Specific activity: 400 µmol/min/mg (NADPH-linked) [Methylorubrum rhodesianum]; 771 µmol/min/mg (NADH-linked, 345 with NADPH) [Methylorubrum rhodesianum]
Subunits: NADH-linked enzyme: x * 55000, NADPH-linked enzyme: x * 42000, SDS-PAGE [Methylorubrum rhodesianum]
Molecular weight: 42000 Da (NADH-linked enzyme: x * 55000, NADPH-linked enzyme: x * 42000, SDS-PAGE) [Methylorubrum rhodesianum]; 250000 Da (NADPH-linked: gel filtration) [Methylorubrum rhodesianum]; 340000 Da (NADH-linked: gel filtration) [Methylorubrum rhodesianum]
pH optimum: 7 (NADPH-linked, reverse reaction pH 10.0) [Methylorubrum rhodesianum]; 7 (NADH-linked, reverse reaction pH 9.5) [Methylorubrum rhodesianum]
Purification: NADH-linked: DEAE-Sepharose CL-6B, Blue Sepharose CL-6B, botyl Sepharose 4B, Mono Q 5/5 [Methylorubrum rhodesianum]; NADPH-linked: DEAE-Sepharose CL-6B, Red 120-agarose, phenyle Sepharose [Methylorubrum rhodesianum]

Gerngross, T.U.; Martin, D.P. Enzyme-catalyzed synthesis of poly[(R)-(-)-3-hydroxybutyrate]: Formation of macroscopic granules in vitro (1995), Proc. Natl. Acad. Sci. USA, 92, 6279-6283.
Organisms: Cupriavidus necator
Substrates and products: ? + NADPH -> (R)-3-hydroxybutyrylphosphopantetheine + NADP+; pantetheine 11-pivalate + ? -> ?
Application: synthesis (PHB-synthesis for thermoplastics)

Houmiel, K.L.; Slater, S.; Broyles, D.; Casagrande, L.; Colburn, S.; Gonzalez, K.; Mitsky, T.A.; Reiser, S.E.; Shah, D.; Taylor, N.B.; Tran, M.; Valentin, H.E.; Gruys, K.J. Poly(beta-hydroxybutyrate) production in oilseed leukoplasts of Brassica napus (1999), Planta, 209, 547-550.
Organisms: Cupriavidus necator
Protein: gene expressed in Brassica napus
Substrates and products: acetoacetyl-CoA + NADPH + H+ -> D-beta-hydroxybutyryl-CoA + NADP+
Cloning: expressed in Brassica napus, transported with fusion peptide to seed leukoplast

Qin, Y.M.; Haapalainen, A.M.; Kilpelainen, S.H.; Marttila, M.S.; Koski, M.K.; Glumoff, T.; Novikov, D.K.; Hiltunen, J.K. Human peroxisomal multifunctional enzyme type 2: site-directed mutagenesis studies show the importance of two protic residues for 2-enoyl-CoA hydratase 2 activity (2000), J. Biol. Chem., 275, 4965-4972.
Organisms: Homo sapiens
Protein: alignment of the amino acid sequence of the hydratase 2 domain from human MFE-2 with those of other known hydratase 2 domains from eukaryotes shown
Specific activity: 0.023 µmol/min/mg (strain HsMFE-2(Y347A), (3R)-hydroxyacyl-CoA dehydrogenase); 0.023 µmol/min/mg (strain HsMFE-2(Y410A), (3R)-hydroxyacyl-CoA dehydrogenase); 0.039 µmol/min/mg (strain HsMFE-2(E408A), (3R)-hydroxyacyl-CoA dehydrogenase); 0.041 µmol/min/mg (strain HsMFE-2(D490A), (3R)-hydroxyacyl-CoA dehydrogenase); 0.046 µmol/min/mg (strain HsMFE-2(H406A), (3R)-hydroxyacyl-CoA dehydrogenase); 0.047 µmol/min/mg (strain HsMFE-2(D370A), (3R)-hydroxyacyl-CoA dehydrogenase); 0.048 µmol/min/mg (strain HsMFE-2(D517A), (3R)-hydroxyacyl-CoA dehydrogenase); 0.051 µmol/min/mg (strain HsMFE-2(D510A), (3R)-hydroxyacyl-CoA dehydrogenase); 0.056 µmol/min/mg (strain HsMFE-2(E366A), (3R)-hydroxyacyl-CoA dehydrogenase); 0.066 µmol/min/mg (strain HsMFE-2(H532A), (3R)-hydroxyacyl-CoA dehydrogenase); 0.082 µmol/min/mg (strain HsMFE-2, (3R)-hydroxyacyl-CoA dehydrogenase); 0.091 µmol/min/mg (strain UTL-7A, (3R)-hydroxyacyl-CoA dehydrogenase)
Localisation: peroxisome
Variants: D370A (site-directed mutagenesis); D490A (site-directed mutagenesis); D510A (site-directed mutagenesis, inactive); D517A (site-directed mutagenesis); E366A (site-directed mutagenesis, kcat/Km 100times lower than that of the wild type); E408A (site-directed mutagenesis); G16S (site-directed mutagenesis); H406A (site-directed mutagenesis); H515A (site-directed mutagenesis); H532A (site-directed mutagenesis); constructs are tested for complementation in Saccharomyces cerevisiae; Y347A (site-directed mutagenesis); Y410A (site-directed mutagenesis); Y505A (site-directed mutagenesis)
Cloning: wild type (HsMFE-2) and its variants are expressed in Saccharomyces cerevisiae
Names used: (3R)-hydroxyacyl-CoA dehydrogenase (domain in human MFE-2)

Ylianttila, M.S.; Qin, Y.M.; Hiltunen, J.K.; Glumoff, T. Site-directed mutagenesis to enable and improve crystallizability of Candida tropicalis (3R)-hydroxyacyl-CoA dehydrogenase (2004), Biochem. Biophys. Res. Commun., 324, 25-30.
Organisms: Candida tropicalis
Protein: multifunctional enzyme type 2, i.e. MFE-2
Substrates and products: the N-terminal enzyme part harbors 2 different (3R)-hydroxyacyl-CoA dehydrogenase activities with different substrate specificities, while the 2-enoyl-CoA hydratase 2 activity is located in the C-terminus
Variants: site-directed mutagenesis, while the wild-type enzyme, comprising amino acid residues 1-906, is unstable and not crystallizable, as is the recombinant truncated version comprising amino acid residues 1-591, the mutants 1-604 and 1-612, with or without further modifications, are stable with different crystallizability, overview
Crystal structure: 5 mg/ml purified recombinant, detagged truncated enzyme, amino acid residues 1-604, by vapor diffusion technique, 20°C, in 30% PEG 4000, 0.1 M sodium acetate, pH 4.2, 0.2 M ammonium acetate, equal volume of 0.002 ml of protein and precipitant solution, 11% v/v glycerol as cryoprotectant, X-ray diffraction structure determination and analysis at 2.22-2.36 A resolution, the wild-type enzyme, comprising amino acid residues 1-906, is unstable and not crystallizable
Cloning: N-terminal part of amino acids 1-604 is expressed as a C-terminally His-tagged, stable protein in Escherichia coli strain BL21(DE3)
Purification: recombinant His-tagged, truncated enzyme from Escherichia coli, the His-tag is cleaved off by factor Xa
Names used: (3R)-hydroxyacyl-CoA dehydrogenase; MFE-2

Satoh, Y.; Tajima, K.; Tannai, H.; Munekata, M. Enzyme-catalyzed poly(3-hydroxybutyrate) synthesis from acetate with CoA recycling and NADPH regeneration in vitro (2003), J. Biosci. Bioeng., 95, 335-341.
Organisms: Cupriavidus necator
Substrates and products: acetoacetyl-CoA + NADPH + H+ -> (R)-3-hydroxybutyryl-CoA + NADP+ (step in the enzyme-catalyzed synthesis system for production of poly(3-hydroxybutyrate) in vitro, overview)
Cofactors: NADPH (dependent on)
Inhibitors (-): NADP+ (competitive inhibition)
pH optimum: 7.5-8 (assay at)
Temperature optimum: 25 °C (assay at)
Cloning: gene phaB, expression of the N-terminally His-tagged enzyme in Escherichia coli strain BL21(DE3)
Purification: recombinant His-tagged enzyme from Escherichia coli by nickel-affinity chromatography
Application: synthesis (establishing of an enzyme-catalyzed synthesis system for production of poly(3-hydroxybutyrate) in vitro on the basis of the poly(3-hydroxybutyrate) biosynthesis pathway of Ralstonia eutropha, recycling CoA for synthesis of acetyl-CoA and deriving NADPH from regeneration by GDH, overview)
Names used: NADPH-dependent acetoacetyl-CoA reductase; PhaB

Zhong, H.; Teymouri, F.; Chapman, B.; Maqbool, S.B.; Sabzikar, R.; El-Maghraby, Y.; Dale, B.; Sticklen, M.B. The pea (Pisum sativum L.) rbcS transit peptide directs the Alcaligenes eutrophus polyhydroxybutyrate enzymes into maize (Zea mays L.) chloroplasts (2003), Plant Sci., 165, 455-462.
Organisms: Cupriavidus necator
Natural substrates and products: acetoacetyl-CoA + NADPH + H+ -> (R)-3-hydroxybutyryl-CoA + NADP+ (step in the biosynthesis of polyhydroxybutyrate, a biodegradable thermoplastic polymer)
Substrates and products: acetoacetyl-CoA + NADPH + H+ -> (R)-3-hydroxybutyryl-CoA + NADP+
Variants: construction of transgenic Zea mays plants, by microprojectile bombardment, expression of the enzyme from Alcaligenes eutrophus using the small subunit 24 amino acid transit peptide of Pisum sativum ribulose bisphosphate carboxylase to target the plasmid into the chloroplasts of maize
Cloning: DNA sequence determination and analysis, construction of 5 different expression constructs for transformation of Zea mays plants, one of which contains the small subunit 24 amino acid transit peptide of Pisum sativum ribulose bisphosphate carboxylase
Application: biotechnology (construction an evaluation of a polyhydroxybutyrate production system using Zea mays chloroplasts expressing the enzyme from Alcaligenes eutrophus)
Names used: polyhydroxybutyrate enzyme

Haapalainen, A.M.; Koski, M.K.; Qin, Y.M.; Hiltunen, J.K.; Glumoff, T. Binary structure of the two-domain (3R)-hydroxyacyl-CoA dehydrogenase from rat peroxisomal multifunctional enzyme type 2 at 2.38 A resolution (2003), Structure, 11, 87-97.
Organisms: Rattus norvegicus
Protein: multifunctional enzyme type 2, i.e. MFE-2
Reaction and mechanism: (R)-3-hydroxyacyl-CoA + NADP+ = 3-oxoacyl-CoA + NADPH + H+ (catalytic site structure and catalytic triad Ser151, Tyr164, and Lys168)
Natural substrates and products: (R)-3-hydroxybutyryl-CoA -> trans-2-butenoyl-CoA + H2O (dehydration, multifunctional type 2 enzyme); (R)-3-hydroxybutyryl-CoA + NAD+ -> acetoacetyl-CoA + NADH (oxidation, multifunctional type 2 enzyme); a point mutation in the dehydrogenase region of the enzyme causes peroxisomal disease leading to severe abnormalities and an early death
Cofactors: NAD+ (binding mode and conformation of NAD+ bound to the enzyme derived from the crystal structure, overview)
Localisation: peroxisome (enzyme contains a C-terminal peroxisomal targeting signal sequence)
Subunits: dimer (crystal structure, enzyme shows a alpha/beta short chain alcohol dehydrogenase/reductase, i.e. SDR, fold); the recombinant truncated and selenomethionine-labeled enzyme has a molecular weight of 34602 Da as determined by mass spectrometry
Crystal structure: selenomethionine-labeled recombinant truncated enzyme, X-ray diffraction structure determination and analysis at 2.38 A resolution
Cloning: expression of a truncated enzyme, comprising residues Met1-Asp319 of the dehydrogenase region, lacking the hydratase-2 region, in Escherichia coli
Purification: recombinant truncated enzyme from Escherichia coli, to homogeneity
Names used: (3R)-hydroxyacyl-CoA dehydrogenase; MFE-2

Qiu, Y.Z.; Han, J.; Chen, G.Q. Metabolic engineering of Aeromonas hydrophila for the enhanced production of poly(3-hydroxybutyrate-co-3-hydroxyhexanoate) (2006), Appl. Microbiol. Biotechnol., 69, 537-542.
Organisms: Aeromonas hydrophila, Cupriavidus necator
Substrates and products: acetoacetyl-CoA + NADH + H+ -> L-3-hydroxybutyryl-CoA + NAD+ [Aeromonas hydrophila, Cupriavidus necator]
Molecular weight: 26300 Da (SDS-PAGE) [Aeromonas hydrophila]
Names used: NADPH-dependent acetoacetyl-CoA reductase [Aeromonas hydrophila, Cupriavidus necator]